Pathway: IgSF CAM signaling - Homo sapiens (human)
KEGG pathway hsa04517
Organism: Homo sapiens (human) (Eukaryotes > Animals > Mammals > Primates)

Interactions and regulation:
* NRCAM binds NRCAM.
* NRCAM activates the complex of NRP2 + PLXNA1 group (PLXNA1, PLXNA2, PLXNA3, PLXNA4), ANK2/ANK3, EZR and KCNQ2/KCNQ3.
* ANK2/ANK3 binds SPTBN5 group (SPTBN5, SPTBN4, SPTAN1, SPTBN1, SPTBN2).
* EZR binds ACTB/ACTG1.
* F11R binds F11R.
* F11R activates AFDN, RAPGEF6/RAPGEF2, the complex of PARD3 + PARD6A/PARD6G/PARD6B + PRKCI and TJP1/TJP2.
* RAPGEF6/RAPGEF2 activates RAP1A/RAP1B.
* AFDN activates RAP1A/RAP1B.
* NFASC binds NRCAM.
* CNTN1/CNTN2 binds NRCAM.
* GLDN binds NRCAM.
* NTN1 binds DCC.
* DCC activates PTK2, NCK1, PAK1 and PLCG1/PLCG2.
* PTK2 activates FYN/SRC.
* FYN/SRC activates RHOA.
* PLCG1/PLCG2 activates D-myo-Inositol 1,4,5-trisphosphate.
* PAK1 activates CDC42 and RAC1.
* NCK1 activates CDC42 and RAC1.
* NTN1 binds the complex of UNC5D group (UNC5D, UNC5B, UNC5C, UNC5A) + DCC.
* The complex of UNC5D group + DCC activates PTPN11.
* SRC activates the complex of UNC5D group + DCC by phosphorylation.
* PTK2 activates the complex of UNC5D group + DCC by phosphorylation.
* ITGA5/ITGB3 binds F11R.
* ITGAL/ITGB2 binds F11R.
* JAM2/JAM3 binds JAM2.
* JAM2 activates the complex of PARD3 + PARD6A/PARD6G/PARD6B + PRKCI and TJP1/TJP2.
* ITGA4/ITGB1 binds JAM2.
* JAM2/JAM3 binds JAM3.
* JAM3 activates the complex of PARD3 + PARD6A/PARD6G/PARD6B + PRKCI and TJP1/TJP2.
* CXADR binds JAM3.
* ITGAM/ITGB2 binds JAM3.
* L1CAM binds L1CAM.
* L1CAM activates KDR, FGFR1, the complex of NRP1 + PLXNA1 group, ANK2/ANK3, EZR and MAP2.
* MAP2 binds TUBA1B group (TUBA1B, TUBB3, TUBB4A, TUBB4B, TUBA3E, TUBA3D, TUBB, TUBB8B, TUBB8, TUBB2B, TUBA8, TUBA4A, TUBA3C, TUBB2A, TUBA1A, TUBAL3, TUBB1, TUBB6, TUBA1C, 124908013 [TUBB], 124908015 [TUBB], 124908041 [TUBB]).
* CNTN1/CNTN2 binds L1CAM.
* GLDN binds NFASC.
* NFASC activates ANK2/ANK3, EZR and SCN8A.
* SLIT1/SLIT2 binds ROBO1/ROBO2.
* ROBO1/ROBO2 activates SRGAP2/SRGAP1/SRGAP3 and ABL1.
* ROBO1/ROBO2 inhibits AKT3/AKT1/AKT2.
* ABL1 inhibits CTNNB1 by phosphorylation.
* CTNNB1 binds CDH2.
* SRGAP2/SRGAP1/SRGAP3 inhibits CDC42 and RHOA.
* AKT3/AKT1/AKT2 inhibits GSK3B by phosphorylation.
* GSK3B inhibits CTNNB1 by phosphorylation.
* ROBO3 activates ROBO1/ROBO2.
* ITGAX/ITGB2 binds JAM3.
* ITGA5/ITGB3 binds JAM3.
* IGSF5 binds IGSF5.
* IGSF5 activates MAGI1.
* JAML/JAM3 binds CXADR.
* CXADR activates TJP1, MPDZ, MAGI1 and RAPGEF6.
* MAGI1 activates RAP1A/RAP1B.
* RAPGEF6 activates RAP1A/RAP1B.
* CXADR binds CXADR.
* NRCAM binds NFASC.
* The complex of CNTNAP1 + CNTN1 binds NFASC.
* SLIT2 binds ROBO2.
* ROBO2 inhibits NCK1.
* ROBO2 activates SRGAP2/SRGAP1/SRGAP3.
* SRGAP2/SRGAP1/SRGAP3 inhibits the complex of MYH9 group (MYH9, MYH10, MYH11, MYH14) + MYL12B group (MYL12B, MYL9, MYL12A, MYL6B, MYL6).
* NCK1 activates the complex of WASL + PAK4 group (PAK4, PAK1, PAK2, PAK3, PAK6, PAK5, BUB1B-PAK6).
* The complex of WASL + PAK4 group activates ACTB/ACTG1.
* NPHS1 activates NCK1.
* ESAM binds ESAM.
* ESAM activates MAGI1.
* CLMP binds CLMP.
* CLMP activates TJP1.
* JAML binds JAML.
* CXADR binds JAML.
* CNTN1 binds CNTN1.
* CNTN1 activates EPB41L1/EPB41L2/EPB41L3 and FYN.
* EPB41L1/EPB41L2/EPB41L3 binds SPTAN1/SPTBN2.
* NFASC binds CNTN1.
* L1CAM binds CNTN1.
* NRCAM binds CNTN1.
* PTPRZ1 binds CNTN1.
* CNTN2 binds CNTN2.
* CNTN2 activates EPB41L1/EPB41L2/EPB41L3, KCNA1 group (KCNA1, KCNA2, KCNA4, KCNA6) and LYN.
* CNTNAP1 activates CNTN1.
* SLIT2 binds the complex of ROBO1 + ROBO4.
* The complex of ROBO1 + ROBO4 activates UNC5D group, CDC42, PXN and GIT1.
* UNC5D group inhibits KDR.
* GIT1 inhibits ARF6.
* ARF6 activates RAC1.
* PXN inhibits ARF6.
* CDC42 activates BAIAP2.
* BAIAP2 indirectly activates ACTB/ACTG1.
* SLIT3 binds the complex of ROBO1 + ROBO4.
* ITGA4/ITGB1 binds JAML.
* PTPRD/PTPRF/PTPRS binds PTPRD/PTPRF/PTPRS.
* PTPRD/PTPRF/PTPRS activates PPFIA4 group (PPFIA4, PPFIA2, PPFIA1, PPFIA3), the complex of CASKIN2/CASKIN1 + CASK and TRIO.
* PPFIA4 group activates ERC1, RIMS1, GIT1 and GRIP1/GRIP2.
* TRIO activates RHOA and RAC1.
* LRFN5/LRFN4 binds PTPRD/PTPRF/PTPRS.
* LRRC4B binds PTPRD/PTPRF/PTPRS.
* LRRC4C binds PTPRF.
* NCAM1/NCAM2 binds CNTN2.
* L1CAM binds CNTN2.
* NRCAM binds CNTN2.
* APP binds CNTN2.
* PTPRZ1 binds CNTN2.
* CNTNAP2 activates CNTN2.
* NPHS1 binds NPHS1 and KIRREL1/KIRREL2/KIRREL3.
* KIRREL1/KIRREL2/KIRREL3 activates CD2AP, TJP1, NCK1/NCK2, the complex of PARD3 + PARD6A/PARD6G/PARD6B + PRKCI and CASK.
* NCK1/NCK2 indirectly activates WASL.
* WASL indirectly activates ARPC5 group (ARPC5, ARPC4, ARPC3, ARPC1B, ACTR3, ACTR2, ARPC2, ARPC1A, ACTR3B, ACTR3C, ARPC5L).
* ARPC5 group activates ACTB/ACTG1.
* TJP1 indirectly activates MAGI1/MAGI2.
* MAGI1/MAGI2 activates ACTB/ACTG1.
* CD2AP indirectly activates NPHS2.
* NPHS2 activates TRPC6 and ACTB/ACTG1.
* NPHS1 activates CD2AP, TJP1, NCK1/NCK2 and the complex of PARD3 + PARD6A/PARD6G/PARD6B + PRKCI.
* KIRREL1/KIRREL2/KIRREL3 binds NPHS1 and KIRREL1/KIRREL2/KIRREL3.
* NTRK3 binds PTPRS.
* PTPRS activates CTNNB1 by dephosphorylation.
* CTNNB1 binds CDH1.
* LRRTM4 binds PTPRS.
* SLITRK1 group (SLITRK1, SLITRK4, SLITRK5, SLITRK6, SLITRK2) binds PTPRS.
* IL1RAPL1/IL1RAPL2 binds PTPRD.
* PTPRD activates MTSS2/MTSS1.
* IL1RAP binds PTPRD.
* NLGN4Y group (NLGN4Y, NLGN1, NLGN3, NLGN4X, NLGN2) binds PTPRD.
* MPZ binds MPZ.
* MPZ activates PMP2, PMP22 and MBP.
* FGA/FGB/FGG binds ICAM1.
* ICAM1 indirectly activates PRKCA/PRKCB/PRKCG via Calcium cation.
* ICAM1 indirectly activates RHOA/RAC1.
* ICAM1 activates MSN/RDX/EZR and ACTN4/ACTN1.
* RHOA/RAC1 indirectly activates PTK2, BCAR1, PXN and MYLK4 group (MYLK4, MYLK, MYLK2, MYLK3).
* RHOA/RAC1 activates MSN/RDX/EZR and ACTN4/ACTN1.
* ACTN4/ACTN1 binds ACTB/ACTG1.
* MSN/RDX/EZR binds ACTB/ACTG1.
* PRKCA/PRKCB/PRKCG indirectly activates MAPK14 group (MAPK14, MAPK11, MAPK13, MAPK12), MAPK8/MAPK9/MAPK10 and MAPK1/MAPK3.
* ITGAM/ITGB2 binds ICAM1 and ICAM2.
* ICAM2 activates MSN/RDX/EZR and ACTN4/ACTN1.
* ITGAL/ITGB2 binds ICAM1, ICAM2 and ICAM3.
* ICAM3 activates MSN/RDX/EZR and ACTN4/ACTN1.
* SLITRK1/SLITRK3/SLITRK2 binds PTPRD.
* NECTIN3/NECTIN1/NECTIN4 binds NECTIN1.
* NECTIN1 activates AFDN.
* AFDN activates LMO7, SSX2IP, ACTN4/ACTN1, SORBS1, VCL and CDC42.
* SSX2IP activates ACTB/ACTG1.
* LMO7 activates ACTB/ACTG1.
* ACTN4/ACTN1 activates ACTB/ACTG1.
* CDC42 indirectly activates IQGAP1.
* RAP1A/RAP1B indirectly activates IQGAP1.
* SORBS1 activates ACTB/ACTG1.
* VCL activates ACTB/ACTG1.
* CD96 binds NECTIN1.
* NECTIN3/NECTIN2 binds NECTIN2.
* NECTIN2 activates AFDN.
* TIGIT binds NECTIN2.
* GD1b/D-Galactosyl-N-acetyl-D-galactosaminyl-(N-acetylneuraminyl)-D-galactosyl-D-glucosylceramide/N-Acetylneuraminyl-D-galactosyl-N-acetyl-D-galactosaminyl-(N-acetylneuraminyl)-D-galactosyl-D-glucosylceramide binds MAG.
* MAG activates TUBA1B group and DYNLL2/DYNLL1.
* CLEC4M/CD209 binds ICAM2 and ICAM3.
* SLAMF1 binds SLAMF1.
* SLAMF1 activates SH2D1A, SH2D1B, PTPN6/PTPN11, INPP5D and CSK.
* SH2D1A activates FYN/LCK.
* FYN/LCK activates PRKCQ and INPP5D by phosphorylation.
* INPP5D indirectly activates DOK1/DOK2.
* DOK1/DOK2 indirectly activates RASA1.
* SH2D1B activates FYN.
* FYN activates PLCG1/PLCG2 by phosphorylation.
* PLCG1/PLCG2 indirectly activates Calcium cation.
* PLCG1/PLCG2 indirectly activates MAPK1/MAPK3.
* CD244 binds CD48.
* CD48 activates SH2D1A, SH2D1B, PTPN6/PTPN11, INPP5D and CSK.
* CD226 binds NECTIN2.
* NECTIN3 group (NECTIN3, PVR, NECTIN1, NECTIN2, NECTIN4) binds NECTIN3.
* NECTIN3 activates AFDN.
* TIGIT binds NECTIN3.
* NECTIN1/NECTIN4 binds NECTIN4.
* NECTIN4 activates AFDN.
* CADM4 group (CADM4, CADM1, CADM2, CADM3, NECTIN1) binds CADM3.
* CADM3 activates CASK, MPP3/PALS2 and EPB41L1/EPB41L2/EPB41L3.
* MPP3/PALS2 indirectly activates ACTB/ACTG1.
* CASK indirectly activates ACTB/ACTG1.
* EPB41L1/EPB41L2/EPB41L3 indirectly activates ACTB/ACTG1.
* CADM1 group (CADM1, CADM2, NECTIN3, CADM3) binds CADM1.
* CADM1 activates CASK, MPP3/PALS2 and EPB41L1/EPB41L2/EPB41L3.
* CD2 binds CD48.
* LY9 binds LY9.
* LY9 activates SH2D1A, SH2D1B, PTPN6/PTPN11, INPP5D and CSK.
* CD48 binds CD244.
* CD244 activates SH2D1A, SH2D1B, PTPN6/PTPN11, INPP5D and CSK.
* CD84 binds CD84.
* CD84 activates SH2D1A, SH2D1B, PTPN6/PTPN11, INPP5D and CSK.
* SLAMF6 binds SLAMF6.
* SLAMF6 activates SH2D1A, SH2D1B, PTPN6/PTPN11, INPP5D and CSK.
* SLAMF7 binds SLAMF7.
* SLAMF7 activates SH2D1A, SH2D1B, PTPN6/PTPN11, INPP5D and CSK.
* CRTAM binds CADM1.
* PVR/NECTIN2 binds CD226.
* CD226 activates the complex of ITGAL/ITGB2 + FYN and GRB2.
* GRB2 activates LCP2.
* GRB2 indirectly activates PIK3CA group (PIK3CA, PIK3CB, PIK3CD, PIK3R1, PIK3R2, PIK3R3, P3R3URF-PIK3R3).
* PIK3CA group indirectly activates AKT3/AKT1/AKT2.
* AKT3/AKT1/AKT2 inhibits FOXO1 by phosphorylation.
* LCP2 indirectly activates VAV3/VAV1/VAV2.
* VAV3/VAV1/VAV2 indirectly activates PLCG1/PLCG2.
* CD80 binds CD28.
* CD28 activates PIK3CA group and GRB2.
* PIK3CA group indirectly activates PDPK1.
* PDPK1 indirectly activates AKT3/AKT1/AKT2.
* CD86 binds CD28.
* NECTIN3/PVR/NECTIN2 binds TIGIT.
* TIGIT activates GRB2.
* GRB2 activates INPP5D.
* INPP5D indirectly inhibits MAP2K1/MAP2K2, PIK3CA group and TRAF6.
* PVR/NECTIN1 binds CD96.
* CD96 activates GRB2.

Genes:
* CDH2 (1000): cadherin 2 [K06736]
* AKT3 (10000): AKT serine/threonine kinase 3 [K04456; EC 2.7.11.1]
* ARPC5 (10092): actin related protein 2/3 complex subunit 5 [K05754]
* ARPC4 (10093): actin related protein 2/3 complex subunit 4 [K05755]
* ARPC3 (10094): actin related protein 2/3 complex subunit 3 [K05756]
* ARPC1B (10095): actin related protein 2/3 complex subunit 1B [K05757]
* ACTR3 (10096): actin related protein 3 [K18584]
* ACTR2 (10097): actin related protein 2 [K17260]
* ARPC2 (10109): actin related protein 2/3 complex subunit 2 [K05758]
* CD96 (10225): CD96 molecule [K06517]
* PAK4 (10298): p21 (RAC1) activated kinase 4 [K05734; EC 2.7.11.1]
* CLEC4M (10332): C-type lectin domain family 4 member M [K06563]
* TUBA1B (10376): tubulin alpha 1b [K07374]
* TUBB3 (10381): tubulin beta 3 class III [K07375]
* TUBB4A (10382): tubulin beta 4A class IVa [K07375]
* TUBB4B (10383): tubulin beta 4B class IVb [K07375]
* MYL12B (103910): myosin light chain 12B [K12757]
* MYL9 (10398): myosin light chain 9 [K12755]
* VAV3 (10451): vav guanine nucleotide exchange factor 3 [K05730]
* BAIAP2 (10458): BAR/IMD domain containing adaptor protein 2 [K05627]
* ARPC1A (10552): actin related protein 2/3 complex subunit 1A [K05757]
* SORBS1 (10580): sorbin and SH3 domain containing 1 [K06086]
* MYL12A (10627): myosin light chain 12A [K12757]
* CD226 (10666): CD226 molecule [K06567]
* BUB1B-PAK6 (106821730): BUB1B-PAK6 readthrough [K05735; EC 2.7.11.1]
* P3R3URF-PIK3R3 (110117499): P3R3URF-PIK3R3 readthrough [K02649]
* IL1RAPL1 (11141): interleukin 1 receptor accessory protein like 1 [K05170]
* TUBA3E (112714): tubulin alpha 3e [K07374]
* TUBA3D (113457): tubulin alpha 3d [K07374]
* SLITRK1 (114798): SLIT and NTRK like family member 1 [K25832]
* SLAMF6 (114836): SLAM family member 6 [K16852]
* SH2D1B (117157): SH2 domain containing 1B [K07989]
* SSX2IP (117178): SSX family member 2 interacting protein [K06085]
* JAML (120425): junction adhesion molecule like [K28137]
* CNTN1 (1272): contactin 1 [K06759]
* UNC5D (137970): unc-5 netrin receptor D [K07521]
* SLITRK4 (139065): SLIT and NTRK like family member 4 [K25835]
* MYL6B (140465): myosin light chain 6B [K12751]
* DYNLL2 (140735): dynein light chain LC8-type 2 [K10418]
* MAPK14 (1432): mitogen-activated protein kinase 14 [K04441; EC 2.7.11.24]
* CSK (1445): C-terminal Src kinase [K05728; EC 2.7.10.4]
* LRFN5 (145581): leucine rich repeat and fibronectin type III domain containing 5 [K16358]
* CTNNB1 (1499): catenin beta 1 [K02105]
* IGSF5 (150084): immunoglobulin superfamily member 5 [K06786]
* CXADR (1525): CXADR cell adhesion molecule [K06788]
* DCC (1630): DCC netrin 1 receptor [K06765]
* DOK1 (1796): docking protein 1 [K14752]
* CADM4 (199731): cell adhesion molecule 4 [K06783]
* TIGIT (201633): T cell immunoreceptor with Ig and ITIM domains [K16350]
* TUBB (203068): tubulin beta class I [K07375]
* EPB41L1 (2036): erythrocyte membrane protein band 4.1 like 1 [K23961]
* EPB41L2 (2037): erythrocyte membrane protein band 4.1 like 2 [K23961]
* AKT1 (207): AKT serine/threonine kinase 1 [K04456; EC 2.7.11.1]
* AKT2 (208): AKT serine/threonine kinase 2 [K04456; EC 2.7.11.1]
* UNC5B (219699): unc-5 netrin receptor B [K07521]
* FGA (2243): fibrinogen alpha chain [K03903]
* FGB (2244): fibrinogen beta chain [K03904]
* FGFR1 (2260): fibroblast growth factor receptor 1 [K04362; EC 2.7.10.1]
* FGG (2266): fibrinogen gamma chain [K03905]
* NLGN4Y (22829): neuroligin 4 Y-linked [K07378]
* SLITRK3 (22865): SLIT and NTRK like family member 3 [K25834]
* NLGN1 (22871): neuroligin 1 [K07378]
* RIMS1 (22999): regulating synaptic membrane exocytosis 1 [K15291]
* FOXO1 (2308): forkhead box O1 [K07201]
* ERC1 (23085): ELKS/RAB6-interacting/CAST family member 1 [K16072]
* NFASC (23114): neurofascin [K06757]
* EPB41L3 (23136): erythrocyte membrane protein band 4.1 like 3 [K23961]
* SRGAP2 (23380): SLIT-ROBO Rho GTPase activating protein 2 [K07526]
* GRIP1 (23426): glutamate receptor interacting protein 1 [K20251]
* CD2AP (23607): CD2 associated protein [K13738]
* CADM1 (23705): cell adhesion molecule 1 [K06781]
* ABL1 (25): ABL proto-oncogene 1, non-receptor tyrosine kinase [K06619; EC 2.7.10.2]
* FYN (2534): FYN proto-oncogene, Src family tyrosine kinase [K05703; EC 2.7.10.2]
* CADM2 (253559): cell adhesion molecule 2 [K06782]
* NECTIN3 (25945): nectin cell adhesion molecule 3 [K06592]
* TUBB8B (260334): tubulin beta 8B [K07375]
* CNTNAP2 (26047): contactin associated protein 2 [K07380]
* SLITRK5 (26050): SLIT and NTRK like family member 5 [K25836]
* IL1RAPL2 (26280): interleukin 1 receptor accessory protein like 2 [K05170]
* ANK2 (287): ankyrin 2 [K09255]
* ANK3 (288): ankyrin 3 [K09259]
* GRB2 (2885): growth factor receptor bound protein 2 [K04364]
* GIT1 (28964): GIT ArfGAP 1 [K05737]
* GSK3B (2932): glycogen synthase kinase 3 beta [K03083; EC 2.7.11.26]
* CD209 (30835): CD209 molecule [K06563]
* ICAM1 (3383): intercellular adhesion molecule 1 [K06490]
* ICAM2 (3384): intercellular adhesion molecule 2 [K06523]
* ICAM3 (3385): intercellular adhesion molecule 3 [K06486]
* MYLK4 (340156): myosin light chain kinase family member 4 [K00907; EC 2.7.11.18]
* GLDN (342035): gliomedin [K16364]
* TUBB8 (347688): tubulin beta 8 class VIII [K07375]
* TUBB2B (347733): tubulin beta 2B class IIb [K07375]
* APP (351): amyloid beta precursor protein [K04520]
* IL1RAP (3556): interleukin 1 receptor accessory protein [K04723]
* INPP5D (3635): inositol polyphosphate-5-phosphatase D [K03084; EC 3.1.3.86]
* ITGA4 (3676): integrin subunit alpha 4 [K06483]
* ITGA5 (3678): integrin subunit alpha 5 [K06484]
* ITGAL (3683): integrin subunit alpha L [K05718]
* ITGAM (3684): integrin subunit alpha M [K06461]
* ITGAX (3687): integrin subunit alpha X [K06462]
* ITGB1 (3688): integrin subunit beta 1 [K05719]
* ITGB2 (3689): integrin subunit beta 2 [K06464]
* ITGB3 (3690): integrin subunit beta 3 [K06493]
* KCNA1 (3736): potassium voltage-gated channel subfamily A member 1 [K04874]
* KCNA2 (3737): potassium voltage-gated channel subfamily A member 2 [K04875]
* KCNA4 (3739): potassium voltage-gated channel subfamily A member 4 [K04877]
* KCNA6 (3742): potassium voltage-gated channel subfamily A member 6 [K04879]
* KCNQ2 (3785): potassium voltage-gated channel subfamily Q member 2 [K04927]
* KCNQ3 (3786): potassium voltage-gated channel subfamily Q member 3 [K04928]
* KDR (3791): kinase insert domain receptor [K05098; EC 2.7.10.1]
* ARF6 (382): ARF GTPase 6 [K07941]
* RHOA (387): ras homolog family member A [K04513]
* L1CAM (3897): L1 cell adhesion molecule [K06550]
* LCK (3932): LCK proto-oncogene, Src family tyrosine kinase [K05856; EC 2.7.10.2]
* LCP2 (3937): lymphocyte cytosolic protein 2 [K07361]
* LMO7 (4008): LIM domain 7 [K06084]
* LY9 (4063): lymphocyte antigen 9 [K06570]
* LYN (4067): LYN proto-oncogene, Src family tyrosine kinase [K05854; EC 2.7.10.2]
* SH2D1A (4068): SH2 domain containing 1A [K07990]
* MAG (4099): myelin associated glycoprotein [K06771]
* MAP2 (4133): microtubule associated protein 2 [K10430]
* MBP (4155): myelin basic protein [K17269]
* AFDN (4301): afadin, adherens junction formation factor [K05702]
* MPP3 (4356): MAGUK p55 scaffold protein 3 [K24049]
* MPZ (4359): myelin protein zero [K06770]
* MSN (4478): moesin [K05763]
* MYH9 (4627): myosin heavy chain 9 [K10352]
* MYH10 (4628): myosin heavy chain 10 [K10352]
* MYH11 (4629): myosin heavy chain 11 [K10352]
* MYL6 (4637): myosin light chain 6 [K12751]
* MYLK (4638): myosin light chain kinase [K00907; EC 2.7.11.18]
* NCAM1 (4684): neural cell adhesion molecule 1 [K06491]
* NCAM2 (4685): neural cell adhesion molecule 2 [K06491]
* NCK1 (4690): NCK adaptor protein 1 [K07365]
* NPHS1 (4868): NPHS1 adhesion molecule, nephrin [K24496]
* NRCAM (4897): neuronal cell adhesion molecule [K06756]
* NTRK3 (4916): neurotrophic receptor tyrosine kinase 3 [K05101; EC 2.7.10.1]
* PAK1 (5058): p21 (RAC1) activated kinase 1 [K04409; EC 2.7.11.1]
* PAK2 (5062): p21 (RAC1) activated kinase 2 [K04410; EC 2.7.11.1]
* PAK3 (5063): p21 (RAC1) activated kinase 3 [K05733; EC 2.7.11.1]
* F11R (50848): F11 receptor [K06089]
* PARD6A (50855): par-6 family cell polarity regulator alpha [K06093]
* SPTBN5 (51332): spectrin beta, non-erythrocytic 5 [K06115]
* PALS2 (51678): protein associated with LIN7 2, MAGUK p55 family member [K28619]
* PDPK1 (5170): 3-phosphoinositide dependent protein kinase 1 [K06276; EC 2.7.11.1]
* RAPGEF6 (51735): Rap guanine nucleotide exchange factor 6 [K08020]
* CD244 (51744): CD244 molecule [K06582]
* TUBA8 (51807): tubulin alpha 8 [K07374]
* PIK3CA (5290): phosphatidylinositol-4,5-bisphosphate 3-kinase catalytic subunit alpha [K00922; EC 2.7.1.153]
* PIK3CB (5291): phosphatidylinositol-4,5-bisphosphate 3-kinase catalytic subunit beta [K00922; EC 2.7.1.153]
* PIK3CD (5293): phosphatidylinositol-4,5-bisphosphate 3-kinase catalytic subunit delta [K00922; EC 2.7.1.153]
* PIK3R1 (5295): phosphoinositide-3-kinase regulatory subunit 1 [K02649]
* PIK3R2 (5296): phosphoinositide-3-kinase regulatory subunit 2 [K02649]
* PLCG1 (5335): phospholipase C gamma 1 [K01116; EC 3.1.4.11]
* PLCG2 (5336): phospholipase C gamma 2 [K05859; EC 3.1.4.11]
* PLXNA1 (5361): plexin A1 [K06820]
* PLXNA2 (5362): plexin A2 [K06820]
* PMP2 (5375): peripheral myelin protein 2 [K24977]
* PMP22 (5376): peripheral myelin protein 22 [K19289]
* NLGN3 (54413): neuroligin 3 [K07378]
* ROBO4 (54538): roundabout guidance receptor 4 [K06784]
* KIRREL1 (55243): kirre like nephrin family adhesion molecule 1 [K25874]
* PLXNA3 (55558): plexin A3 [K06820]
* PRKCA (5578): protein kinase C alpha [K02677; EC 2.7.11.13]
* PRKCB (5579): protein kinase C beta [K02677, K19662; EC 2.7.11.13, 2.7.11.13]
* PRKCG (5582): protein kinase C gamma [K02677, K19663; EC 2.7.11.13, 2.7.11.13]
* PRKCI (5584): protein kinase C iota [K06069; EC 2.7.11.13]
* PRKCQ (5588): protein kinase C theta [K18052; EC 2.7.11.13]
* MAPK1 (5594): mitogen-activated protein kinase 1 [K04371; EC 2.7.11.24]
* MAPK3 (5595): mitogen-activated protein kinase 3 [K04371; EC 2.7.11.24]
* MAPK8 (5599): mitogen-activated protein kinase 8 [K04440; EC 2.7.11.24]
* MAPK11 (5600): mitogen-activated protein kinase 11 [K04441; EC 2.7.11.24]
* MAPK9 (5601): mitogen-activated protein kinase 9 [K04440; EC 2.7.11.24]
* MAPK10 (5602): mitogen-activated protein kinase 10 [K04440; EC 2.7.11.24]
* MAPK13 (5603): mitogen-activated protein kinase 13 [K04441; EC 2.7.11.24]
* MAP2K1 (5604): mitogen-activated protein kinase kinase 1 [K04368; EC 2.7.12.2]
* MAP2K2 (5605): mitogen-activated protein kinase kinase 2 [K04369; EC 2.7.12.2]
* CRTAM (56253): cytotoxic and regulatory T cell molecule [K16361]
* PARD3 (56288): par-3 family cell polarity regulator [K04237]
* PAK6 (56924): p21 (RAC1) activated kinase 6 [K05735; EC 2.7.11.1]
* PAK5 (57144): p21 (RAC1) activated kinase 5 [K05736; EC 2.7.11.1]
* ACTR3B (57180): actin related protein 3B [K18584]
* PTK2 (5747): protein tyrosine kinase 2 [K05725; EC 2.7.10.2]
* NLGN4X (57502): neuroligin 4 X-linked [K07378]
* CASKIN2 (57513): CASK interacting protein 2 [K21952]
* SRGAP1 (57522): SLIT-ROBO Rho GTPase activating protein 1 [K07526]
* CASKIN1 (57524): CASK interacting protein 1 [K21952]
* NLGN2 (57555): neuroligin 2 [K07378]
* LRRC4C (57689): leucine rich repeat containing 4C [K07523]
* SPTBN4 (57731): spectrin beta, non-erythrocytic 4 [K06115]
* PTPN6 (5777): protein tyrosine phosphatase non-receptor type 6 [K05697; EC 3.1.3.48]
* PTPN11 (5781): protein tyrosine phosphatase non-receptor type 11 [K07293; EC 3.1.3.48]
* SLAMF7 (57823): SLAM family member 7 [K06733]
* CADM3 (57863): cell adhesion molecule 3 [K06780]
* PTPRD (5789): protein tyrosine phosphatase receptor type D [K06777; EC 3.1.3.48]
* PTPRF (5792): protein tyrosine phosphatase receptor type F [K05695; EC 3.1.3.48]
* PTPRS (5802): protein tyrosine phosphatase receptor type S [K06778; EC 3.1.3.48]
* PTPRZ1 (5803): protein tyrosine phosphatase receptor type Z1 [K08114; EC 3.1.3.48]
* PVR (5817): PVR cell adhesion molecule [K06539]
* NECTIN1 (5818): nectin cell adhesion molecule 1 [K06081]
* NECTIN2 (5819): nectin cell adhesion molecule 2 [K06531]
* PXN (5829): paxillin [K05760]
* JAM2 (58494): junctional adhesion molecule 2 [K06735]
* RAC1 (5879): Rac family small GTPase 1 [K04392]
* RAP1A (5906): RAP1A, member of RAS oncogene family [K04353]
* RAP1B (5908): RAP1B, member of RAS oncogene family [K07836]
* RASA1 (5921): RAS p21 protein activator 1 [K04352]
* RDX (5962): radixin [K05762]
* ACTB (60): actin beta [K05692]
* ROBO1 (6091): roundabout guidance receptor 1 [K06753]
* ROBO2 (6092): roundabout guidance receptor 2 [K06754]
* MAPK12 (6300): mitogen-activated protein kinase 12 [K04441; EC 2.7.11.24]
* SCN8A (6334): sodium voltage-gated channel alpha subunit 8 [K04840]
* ROBO3 (64221): roundabout guidance receptor 3 [K06755]
* SLAMF1 (6504): signaling lymphocytic activation molecule family member 1 [K06536]
* ACTR3C (653857): actin related protein 3C [K18584]
* SLIT1 (6585): slit guidance ligand 1 [K06838]
* SLIT3 (6586): slit guidance ligand 3 [K06850]
* SPTAN1 (6709): spectrin alpha, non-erythrocytic 1 [K06114]
* SPTBN1 (6711): spectrin beta, non-erythrocytic 1 [K06115]
* SPTBN2 (6712): spectrin beta, non-erythrocytic 2 [K23932]
* SRC (6714): SRC proto-oncogene, non-receptor tyrosine kinase [K05704; EC 2.7.10.2]
* CNTN2 (6900): contactin 2 [K06760]
* TJP1 (7082): tight junction protein 1 [K05701]
* ACTG1 (71): actin gamma 1 [K05692]
* TRAF6 (7189): TNF receptor associated factor 6 [K03175; EC 2.3.2.27]
* TRIO (7204): trio Rho guanine nucleotide exchange factor [K08810; EC 2.7.11.1]
* TRPC6 (7225): transient receptor potential cation channel subfamily C member 6 [K04969]
* TUBA4A (7277): tubulin alpha 4a [K07374]
* TUBA3C (7278): tubulin alpha 3c [K07374]
* TUBB2A (7280): tubulin beta 2A class IIa [K07375]
* VAV1 (7409): vav guanine nucleotide exchange factor 1 [K05730]
* VAV2 (7410): vav guanine nucleotide exchange factor 2 [K05730]
* VCL (7414): vinculin [K05700]
* EZR (7430): ezrin [K08007]
* NPHS2 (7827): NPHS2 stomatin family member, podocin [K18268]
* TUBA1A (7846): tubulin alpha 1a [K07374]
* LRFN4 (78999): leucine rich repeat and fibronectin type III domain containing 4 [K16357]
* MYH14 (79784): myosin heavy chain 14 [K10352]
* CLMP (79827): CXADR like cell adhesion molecule [K06789]
* TUBAL3 (79861): tubulin alpha like 3 [K07374]
* LRRTM4 (80059): leucine rich repeat transmembrane neuronal 4 [K28622]
* TUBA4B (80086): tubulin alpha 4b [K07374]
* GRIP2 (80852): glutamate receptor interacting protein 2 [K20251]
* ACTN4 (81): actinin alpha 4 [K05699]
* TUBB1 (81027): tubulin beta 1 class VI [K07375]
* NECTIN4 (81607): nectin cell adhesion molecule 4 [K06593]
* ARPC5L (81873): actin related protein 2/3 complex subunit 5 like [K05754]
* CABLES2 (81928): Cdk5 and Abl enzyme substrate 2 [K28621]
* JAM3 (83700): junctional adhesion molecule 3 [K06785]
* KIRREL2 (84063): kirre like nephrin family adhesion molecule 2 [K25874]
* SLITRK6 (84189): SLIT and NTRK like family member 6 [K25837]
* NCK2 (8440): NCK adaptor protein 2 [K07365, K19862]
* PARD6G (84552): par-6 family cell polarity regulator gamma [K06093]
* PARD6B (84612): par-6 family cell polarity regulator beta [K06093]
* TUBB6 (84617): tubulin beta 6 class V [K07375]
* KIRREL3 (84623): kirre like nephrin family adhesion molecule 3 [K25874]
* SLITRK2 (84631): SLIT and NTRK like family member 2 [K25833]
* TUBA1C (84790): tubulin alpha 1c [K07374]
* PPFIA4 (8497): PPFI scaffold protein A4 [K26226]
* PPFIA2 (8499): PPFI scaffold protein A2 [K26226]
* PPFIA1 (8500): PPFI scaffold protein A1 [K26226]
* PIK3R3 (8503): phosphoinositide-3-kinase regulatory subunit 3 [K02649]
* CNTNAP1 (8506): contactin associated protein 1 [K07379]
* MYLK2 (85366): myosin light chain kinase 2 [K00907; EC 2.7.11.18]
* PPFIA3 (8541): PPFI scaffold protein A3 [K26226]
* CASK (8573): calcium/calmodulin dependent serine protein kinase [K06103; EC 2.7.11.1]
* UNC5C (8633): unc-5 netrin receptor C [K07521]
* DYNLL1 (8655): dynein light chain LC8-type 1 [K10418]
* ACTN1 (87): actinin alpha 1 [K05699]
* MPDZ (8777): multiple PDZ domain crumbs cell polarity complex component [K06095]
* IQGAP1 (8826): IQ motif containing GTPase activating protein 1 [K16848]
* NRP2 (8828): neuropilin 2 [K06819]
* NRP1 (8829): neuropilin 1 [K06724]
* CD84 (8832): CD84 molecule [K06511]
* WASL (8976): WASP like actin nucleation promoting factor [K23612]
* UNC5A (90249): unc-5 netrin receptor A [K07521]
* DOK2 (9046): docking protein 2 [K20234]
* ESAM (90952): endothelial cell adhesion molecule [K06787]
* CD2 (914): CD2 molecule [K06449]
* PLXNA4 (91584): plexin A4 [K06820]
* CABLES1 (91768): Cdk5 and Abl enzyme substrate 1 [K28621]
* MYLK3 (91807): myosin light chain kinase 3 [K00907; EC 2.7.11.18]
* MTSS2 (92154): MTSS I-BAR domain containing 2 [K20128]
* MAGI1 (9223): membrane associated guanylate kinase, WW and PDZ domain containing 1 [K05631]
* SLIT2 (9353): slit guidance ligand 2 [K06839]
* CD28 (940): CD28 molecule [K06470]
* LRRC4B (94030): leucine rich repeat containing 4B [K16360]
* CD80 (941): CD80 molecule [K05412]
* TJP2 (9414): tight junction protein 2 [K06098]
* CD86 (942): CD86 molecule [K05413]
* NTN1 (9423): netrin 1 [K06843]
* BCAR1 (9564): BCAR1 scaffold protein, Cas family member [K05726]
* CD48 (962): CD48 molecule [K06479]
* RAPGEF2 (9693): Rap guanine nucleotide exchange factor 2 [K08018]
* MTSS1 (9788): MTSS I-BAR domain containing 1 [K20128]
* MAGI2 (9863): membrane associated guanylate kinase, WW and PDZ domain containing 2 [K05629]
* SRGAP3 (9901): SLIT-ROBO Rho GTPase activating protein 3 [K07526]
* CDC42 (998): cell division cycle 42 [K04393]
* CDH1 (999): cadherin 1 [K05689]
